Prediction of BaP degradation pathway based on transcriptome sequencing
Degradation of Benzo[a]pyrene by Rhodococcus sp. PDS1 Under Combined Pollution of Arsenic and Polycyclic Aromatic Hydrocarbons. Mei-Lin Zheng, et al. Microorganisms. 2026 Apr;14(4). PMC13118703, F6

Prediction of BaP degradation pathway based on transcriptome sequencing. NDO: naphthalene 1,2-dioxygenase; DDH: dihydrodiol dehydrogenase; PDO: phthalate 4,5-dioxygenase; PDR: phthalate dioxygenase reductase; DphDC: 4,5-dihydroxyphthalate decarboxylase; DphDH: 4,5-dihydroxyphthalate dehydrogenase; P34O: protocatechuate 3,4-dioxygenase. The question marks in the figure represent that the specific types and quantities of enzymes participating in these pathways have not been fully characterized

Automatic matches of the figure's words to Homo sapiens gene names (unchecked): CA1
